S-adenosyl-L-methionine biosynthesis in Staphylococcus epidermidis (strain ATCC 12228 / FDA PCI 1200)

Class: Amino-acid biosynthesis

Sub-pathway: S-adenosyl-L-methionine from L-methionine
Step 1 of 1: S-adenosylmethionine synthase, gene metK (SE_1458), UniProt Q8CNT5, EC 2.5.1.6
  L-methionine + ATP + H2O = S-adenosyl-L-methionine + phosphate + diphosphate [RHEA:21080]
  Cofactors: Mg(2+), K(+)
  Location: Cytoplasm
  Function: Catalyzes the formation of S-adenosylmethionine (AdoMet) from methionine and ATP. The overall synthetic reaction is composed of two sequential steps, AdoMet formation and the subsequent tripolyphosphate hydrolysis which occurs prior to release of AdoMet from the enzyme.
  Evidence for the pathway: by sequence model
